Target: ADARB2
Organism: Homo sapiens
Identifier: Q9NS39
Protein name: Inactive double-stranded RNA-specific editase B2

Regulation collected from pathway and interaction resources:
AR (Androgen receptor) regulates transcription of ADARB2 [HTRIdb; PMID 20610535]
FOXP3 (Forkhead box protein P3) regulates transcription of ADARB2 [HTRIdb; PMID 20554955]
SFPQ (Splicing factor, proline- and glutamine-rich) represses transcription of ADARB2 [ExTRI, TRRUST; PMID 24173718]

Intercellular roles and location: intracellular